Pathway figure: Proposed resveratrol-mediated regulation of p35 expression and Cdk5 activity
Paper: Resveratrol inhibits Cdk5 activity through regulation of p35 expression. Elias Utreras, et al. Mol Pain. 2011;7:49-49. PMC3212955, F7
Possible Homo sapiens genes, matched automatically to the figure's text: TNF, NFKB1, MAPK8, MAPK9, MAPK10, CRK, MAPK14, MAPK1, AIMP2, GRAP2, AHSA1, POLDIP2, MAPK11, MAPK12, MAPK13, MAPK3, CDK5, FCN2, GCHFR, IL12A, CDK5R1, UPK3B, EGR1, ANXA1

Caption: Proposed resveratrol-mediated regulation of p35 expression and Cdk5 activity. Resveratrol (RESV) reduces Cdk5 activity through inhibition of p35 expression. The inhibitory effects of resveratrol on p35 expression could be brought about at several levels, inhibition of ERK1/2 signaling pathway could affect Egr-1 expression, or activation of the p38 MAPK, JNK and NF-κB signaling pathways could downregulate p35 promoter activity.
